# BAZ2B
Organism: Homo sapiens
Identifier: Q9UIF8
Protein name: Bromodomain adjacent to zinc finger domain protein 2B

Regulation collected from pathway and interaction resources:
AR (Androgen receptor) regulates transcription of BAZ2B [HTRIdb; PMID 20610535]
FOXP3 (Forkhead box protein P3) regulates transcription of BAZ2B [HTRIdb; PMID 20554955]
Small molecules without a cited paper, each acts on BAZ2B: 2708, 2733526, 31703, 60750, 667490 [CancerDrugsDB]
Binding partners, no direction known: CTBP2 [HPRD, SPIKE; PMID 16189514, 16713569]

Intercellular roles and location: intracellular, receptor